SynGO synapse annotation of Hpca
Organism: Rattus norvegicus
Type: Gene Ontology causal activity model
Rationale: Fig. 3d,h Hippocalcin is required for the LTDn that can be induced by the activation of muscarinic receptors. Literal "The role of hippocalcin can be explored using a well-characterized dominant-negative protein (GST-Hip2-72), which is an N-terminal truncation that lacks the Ca2+ binding sites15. Treatment with the dominant-negative protein selectively blocked mAChR-LTDn" Fig 4c,d Hip-RNAi blocks CCh-LTDN Literal "Hip-RNAi caused a small reduction of EPSCN, but there were no significant differences in EPSCA between Hip-RNAi-transfected cells and neighboring nontransfected cells"Consistent with the results of our GST-Hip2-72 experiments, transfection of Hip-RNAi blocked CCh-LTDN, whereas CCh-LTDN was routinely induced in simultaneously recorded, neighboring nontransfected cells" 10/11/2017 Pim Fig.5: mAChR-LTDN involves the internalization of NMDARs This figure shows that mAChR-LTDN, regulated by HPCA, involves the dynamin-dependent endocytosis of NMDARs.. Experimental description: All the experiments were done in rats Literal "Organotypic hippocampal cultures were prepared according to the interface method.Slices were prepared from postnatal day 6-7 Wistar rats.
Gene products: Hpca

Annotated activities:
1. activity of Hpca [PMID 20852624]
   part of: regulation of postsynaptic neurotransmitter receptor internalization (occurs in glutamatergic synapse (part of hippocampal formation)) [PMID 20852624]